GMP biosynthesis in Gloeobacter violaceus (strain ATCC 29082 / PCC 7421)

Class: Purine metabolism

Sub-pathway: GMP from XMP (L-Gln route)
Step 1 of 1: GMP synthase [glutamine-hydrolyzing], gene guaA (glr2615), UniProt Q7NHC2, EC 6.3.5.2
  XMP + L-glutamine + ATP + H2O = GMP + L-glutamate + AMP + diphosphate + 2 H(+) [RHEA:11680]
  Evidence for the pathway: by sequence model
